Kinetic measurements of one enzymatic reaction
Homo sapiens: long-chain-aldehyde dehydrogenase (EC 1.2.1.48). Source: Human liver fatty aldehyde dehydrogenase: microsomal localization, purification, and biochemical characterization (PMID 9133646).
  - forward direction; tissue liver; pH 9.8, 37 °C; Vmax 0.0007167 mol s^-1 g^-1, Km(Pentadecanal) 2.8e-05 M, concentration(NAD+) 0.0015 M, Vmax/Km(Pentadecanal) 25 l g^-1 s^-1, concentration(unknown compound) 0.005 mg/ml

Reaction: NAD+ + H2O + Pentadecanal <-> NADH + H+ + Pentadecanoic acid (SABIO-RK)